Classical and non-classical pathways of androgen biosynthesis
Steroid hormone synthetic pathways in prostate cancer. Elahe A. Mostaghel. Transl Androl Urol. 2013 Sep;2(3):212-227. PMC4219921, Figure 2

Classical and non-classical pathways of androgen biosynthesis. Cholesterol is converted to C21 precursors (pregnenolone and progesterone) by the action of STAR and CYP11A. In the classical pathway (light gray arrows) C21 steroids are converted to the C19 adrenal androgens DHEA and androstenedione (AED) by the sequential hydroxylase and lyase activity of CYP17A. Due to the substrate preference the lyase activity of CYP17 (which requires the cytochrome b5 cofactor) favors production of DHEA. DHEA (from intrinsic or circulating sources depending on the tissue) is subsequently acted on by HSD3B and HSD17B3 (or AKR1C3) to form testosterone (T) which is converted to DHT via SRD5A. In the backdoor pathway (hatched arrows) the progestin intermediates are acted on first by the activity of SRD5A and the reductive activity of AKR1C2 prior to the lyase activity of CYP17A. Androsterone is then acted on by HSD17B3 (or AKR1C3) and must undergo an oxidative step mediated by RL-HSD (or others) to generate DHT. In a third pathway, termed the 5α-Androstanedione pathway (dark gray arrows) DHEA and AED are produced as in the classical pathway. However, instead of conversion of AED to T followed by the activity of SRD5A to produce DHT, the enzymatic sequence is reversed such that AED is converted first by SRD5A to 5α-Androstanedione and then by HSD17B3 (or AKR1C3) to DHT.

Candidate Homo sapiens genes, from OCR of the figure and alias matching: STAR, STS, CYP11A1, CYP17A1, AKR1C3, HSD3B1, HSD17B2, CYP19A1, AKR1C1, AKR1C2, RDH5, DIO1, CYP7B1, UGT2B15, UGT2B17
